Curated chemical-gene interactions, Comparative Toxicogenomics Database
Organism: Mus musculus

Interactions in context:
- the compound inhibits the reaction [Ethanol results in increased expression of DRD3] (PMID 24584330)
- the compound binds to and results in decreased activity of NTRK2 protein (PMID 27590070)
- the compound inhibits the reaction [6,7-dihydroxyflavone inhibits the reaction [Methamphetamine results in decreased expression of SLC6A3]] (PMID 23934209)

Effects on cell and tissue processes:
- the compound results in decreased behavioral response to ethanol (PMID 24584330)
- [the compound results in decreased brain-derived neurotrophic factor receptor signaling pathway] which results in decreased behavioral response to pain, in Mouth (PMID 27590070)
- the compound inhibits the reaction [BDNF protein inhibits the reaction [Carbachol affects chemical synaptic transmission, postsynaptic]], in CA1 Region, Hippocampal (PMID 30334291)

Compound: ANA 12 compound (MeSH C559317)
